Curated chemical-gene interactions, Comparative Toxicogenomics Database
Organism: Drosophila melanogaster

The compound results in decreased expression of mRNA:
- Akh, Amy-d, Amy-p, bru2, Ect3, Hex-C, Lsd-1, Lsd-2, Mal-A1, Mal-A3, Mal-A7, Mal-A8, Sodh1, tobi, Ugt303A1 (PMID 39151609)

The compound affects the expression of mRNA:
- Acsl, bmm, Hsl, Lpin, mdy, Torsin (PMID 39151609)

Effects on cell and tissue processes:
- [the compound results in increased cellular response to oxidative stress] which results in increased abundance of Hydrogen Peroxide (PMID 39151609)
- [the compound results in increased cellular response to oxidative stress] which results in increased abundance of Malondialdehyde (PMID 39151609)
- the compound affects feeding behavior (PMID 39151609)
- [the compound affects glucose metabolic process] which results in decreased abundance of Glucose (PMID 39151609)
- the compound results in decreased locomotory behavior (PMID 39151609)
- the compound results in increased positive regulation of superoxide dismutase activity (PMID 39151609)
- the compound affects response to cold (PMID 39151609)
- the compound results in decreased trehalase activity (PMID 39151609)
- [the compound affects trehalose metabolic process] which affects the abundance of Trehalose (PMID 39151609)
- [the compound affects triglyceride metabolic process] which results in increased abundance of Triglycerides (PMID 39151609)

Compound: Ozone (MeSH D010126)
